# N-[(3S)-3-Amino-3-carboxypropyl]-L-histidine
KEGG compound C23156

## Pathways
D-Amino acid metabolism (map00470)
